Relations of Homo sapiens KCNK9 in Comparative Toxicogenomics Database, through Pathway Commons
Pathway Commons computed the links between genes from records about chemicals. Many just mean that two genes share a chemical or a treatment in the cited papers.

KCNK9 is affected by alpha-Sanshool [PMID 18568022]; benzo[a]pyrene [PMID 27901495]; bisphenol A [PMID 31601247]; bupivacaine [PMID 11249964]; butanal [PMID 26079696]; calcitriol [PMID 16002434]; ethylparaben [PMID 37690743]; fonofos [PMID 22847954]; fulvestrant [PMID 31601247]; halothane [PMID 11249964]; methotrexate [PMID 24449571]; methyl methanesulfonate [PMID 23649840]; parathion [PMID 22847954]; terbufos [PMID 22847954]; valproic acid [PMID 28001369].
KCNK9 is in a complex with KCNK3.